Cellulose degradation in Aspergillus wentii

Class: Glycan metabolism

Member: Beta-glucosidase A-3, UniProt P29090, EC 3.2.1.21
  Hydrolysis of terminal, non-reducing beta-D-glucosyl residues with release of beta-D-glucose.
